DNA polymerase epsilon subunit 2 (gene POLE2, UniProt P56282, HMDBP00970, locus 14q21-q22); also called DNA polymerase II subunit 2, DNA polymerase epsilon subunit B

Organism: Homo sapiens
Type: enzyme
Location: Nucleus
General function: Involved in DNA binding
Specific function: Participates in DNA repair and in chromosomal DNA replication.
Domains: DNA_pol_E_B (PF04042), Dpoe2NT (PF12213)

Reactions:
Deoxynucleoside triphosphate + DNA(n) = Pyrophosphate + DNA(n + 1) (experimental data)
reaction R00375 (experimental data)
reaction R00376 (experimental data)
reaction R00377 (experimental data)
reaction R00378 (experimental data)

Associated metabolites:
Pyrophosphate; dCTP; Thymidine 5'-triphosphate; dGTP; Deoxyadenosine triphosphate; Phosphate; Cladribine (PMID 19576186)

Pathways:
Base excision repair (map03410); DNA replication (map03030); Human T-cell leukemia virus 1 infection (map05166); Nucleotide excision repair (map03420); Purine metabolism (map00230); Pyrimidine metabolism (map00240)

Gene Ontology:
Biological process: G1/S transition of mitotic cell cycle; S phase of mitotic cell cycle; telomere maintenance via semi-conservative replication; M/G1 transition of mitotic cell cycle; DNA replication initiation; telomere maintenance via recombination; transcription-coupled nucleotide-excision repair; nucleotide-excision repair, DNA gap filling
Cellular component: nucleoplasm; epsilon DNA polymerase complex
Component: organelle; membrane-bounded organelle; intracellular membrane-bounded organelle; nucleus
Function: dna binding; nucleic acid binding; transferase activity; transferase activity, transferring phosphorus-containing groups; dna polymerase activity; dna-directed dna polymerase activity; binding; nucleotidyltransferase activity; catalytic activity
Molecular function: DNA-directed DNA polymerase activity; DNA binding
Process: metabolic process; macromolecule metabolic process; cellular macromolecule metabolic process; dna metabolic process; dna replication; dna-dependent dna replication

References:
PMID 15489334, PMID 19413330, PMID 12508121, PMID 9405441, PMID 9443964, PMID 11433027